Ortholog: pre-mRNA-splicing factor 38
KEGG ortholog K12851
Symbol: PRP38

Pathways
* Spliceosome (map03040)

Functional classification
* KEGG Orthology (KO) > Brite Hierarchies > Protein families: genetic information processing > Spliceosome
* Spliceosome > Complex B > U4/U6.U5 tri-snRNP components > U4/U6.U5 tri-snRNP related factors

Genes in model organisms
* Saccharomyces cerevisiae (budding yeast): PRP38

References
* Xie J et al. Progression through the spliceosome cycle requires Prp38p function for U4/U6 snRNA dissociation. EMBO J 17:2938-46 (1998) PMID:9582287
